AMP biosynthesis via de novo pathway in Sodalis glossinidius (strain morsitans)

Class: Purine metabolism

Sub-pathway: AMP from IMP
Step 1 of 2: Adenylosuccinate synthetase, gene purA (SG0342), UniProt Q2NW58, EC 6.3.4.4
  IMP + L-aspartate + GTP = N(6)-(1,2-dicarboxyethyl)-AMP + GDP + phosphate + 2 H(+) [RHEA:15753]
  Cofactors: Mg(2+)
  Location: Cytoplasm
  Evidence for the pathway: by sequence model
